Organism: Escherichia coli O9:H4 (strain HS)

Sub-pathway: 4-amino-4-deoxy-alpha-L-arabinose undecaprenyl phosphate from UDP-4-deoxy-4-formamido-beta-L-arabinose and undecaprenyl phosphate
Step 1 of 2: Undecaprenyl-phosphate 4-deoxy-4-formamido-L-arabinose transferase, gene arnC (EcHS_A2399), UniProt A8A2C1, EC 2.4.2.53
  UDP-4-deoxy-4-formamido-beta-L-arabinose + di-trans,octa-cis-undecaprenyl phosphate = 4-deoxy-4-formamido-alpha-L-arabinopyranosyl di-trans,octa-cis-undecaprenyl phosphate + UDP [RHEA:27722]
  Location: Cell inner membrane; Multi-pass membrane protein
  Function: Catalyzes the transfer of 4-deoxy-4-formamido-L-arabinose from UDP to undecaprenyl phosphate. The modified arabinose is attached to lipid A and is required for resistance to polymyxin and cationic antimicrobial peptides.
  Evidence for the pathway: by sequence model
Step 2 of 2: Probable 4-deoxy-4-formamido-L-arabinose-phosphoundecaprenol deformylase ArnD, gene arnD (EcHS_A2401), UniProt A8A2C3, EC 3.5.1.n3
  4-deoxy-4-formamido-alpha-L-arabinopyranosyl di-trans,octa-cis-undecaprenyl phosphate + H2O = 4-amino-4-deoxy-alpha-L-arabinopyranosyl di-trans,octa-cis-undecaprenyl phosphate + formate [RHEA:27734]
  Evidence for the pathway: by sequence model

Pathway: 4-amino-4-deoxy-alpha-L-arabinose undecaprenyl phosphate biosynthesis (glycolipid biosynthesis) in Escherichia coli O9:H4 (strain HS).
